Eupatilin attenuates the senescence of nucleus pulposus cells and mitigates intervertebral disc degeneration via inhibition of the MAPK/NFKB signaling pathway
Eupatilin attenuates the senescence of nucleus pulposus cells and mitigates intervertebral disc degeneration via inhibition of the MAPK/NF-κB signaling pathway. Huan Yang, et al. Front Pharmacol. 2022;13:940475. PMC9669913, F6

Schematic representation of the molecular mechanism of eupatilin in TNF-α-induced activation of inflammatory signaling pathways and NP cell senescence, in the anabolism and catabolism of NP cell extracellular matrix.

Automatic matches of the figure's words to Homo sapiens gene names (unchecked): TNF, COL2A1, SOX9
Automatic matches of the figure's words to Mus musculus gene names (unchecked): Tnf, oh, Col2a1, Sox9
